Curated chemical-gene interactions, Comparative Toxicogenomics Database
Organism: Homo sapiens

The compound binds to protein:
- ARG1 (PMID 21728378)

Compound: 2-amino-6-borono-2-(difluoromethyl)hexanoic acid (MeSH C561592)
